Ortholog: protein NPAT
KEGG ortholog K28951
Symbol: NPAT

[Genes in model organisms]
Homo sapiens (human): NPAT
